The role of SHH in cerebellar development
Medulloblastoma: Molecular Genetics and Animal Models. Corey Raffel. Neoplasia. 2004 Jul;6(4):310-322. PMC1502113, F4

The role of SHH in cerebellar development. Granule neuronal precursors (A–D) migrate tangentially from the rhombic lip and may use the SHH pathway in transient autocrine manner. Purkinje neurons and later-born Bergmann glia (B) derive from the ventricular zone and migrate toward the EGL. SHH from the Purkinje neurons induces Bergmann glia maturation (C). In the later EGL, granule neuronal precursors proliferate in the outer zone, utilizing SHH secreted from Purkinje neurons. At the same time, mature glia send their extensions toward the inner EGL (D) and these or other cortical cells may provide factors that promote the differentiation if granule neurons, antagonizing the effects of SHH. Granule cells then migrate on glial fibers across the molecular and Purkinje layers to form the IGL. Maintained autocrine SHH signaling in the EGL (E) may result in the development of cerebellar tumors. (Reprinted with permission from Ref. [].)

Possible Homo sapiens genes, matched automatically to the figure's text: SHH, GLI1, SMG1
